# Ganglioside GD1a alpha(d20:0)

SwissLipids class SLM:000758400.
Synonyms: N-acetyl-alpha-neuraminosyl-(2->3)-beta-D-galactosyl-(1->3)-[N-acetyl-alpha-neuraminosyl-(2->6)]-N-acetyl-beta-D-galactosaminyl-(1->4)-beta-D-galactosyl-(1->4)-beta-D-glucosyl-(1<->1')-ceramide(d20:0)(2-)
Parent class: Ganglioside GD1a alpha
Formula: C69H117N4O39R
SMILES: O[C@H]1[C@H]([C@H](O[C@H]([C@@H]1O)O[C@@H]2[C@H](O[C@@H](OC[C@@H]([C@@H](CCCCCCCCCCCCCCCCC)O)NC(*)=O)[C@@H]([C@H]2O)O)CO)CO)O[C@H]3[C@@H]([C@H]([C@@H](O)[C@H](O3)CO[C@]4(O[C@]([C@@H]([C@H](C4)O)NC(C)=O)([C@@H]([C@H](O)CO)O)[H])C([O-])=O)O[C@H]5[C@@H]([C@@H](O[C@]6(O[C@]([C@@H]([C@H](C6)O)NC(C)=O)([C@@H]([C@H](O)CO)O)[H])C([O-])=O)[C@H]([C@H](O5)CO)O)O)NC(C)=O
ChEBI: CHEBI:141649
Lipid structures in the class: 85